MEIS-WNT5A axis regulates development of fourth ventricle choroid plexus
MEIS-WNT5A axis regulates development of fourth ventricle choroid plexus. Karol Kaiser, et al. Development. 2021 May 15;148(10):dev192054. PMC8180257, F7

WNT5A signaling in the embryonic ChP epithelium. Schematic summarizing the key aspects of WNT5A signaling in embryonic LV and 4V ChP epithelium. Wnt5a is expressed in a region adjacent to both developing ChPs (CH for LV ChP and LRL for 4V ChP) with Wnt5a expression being restricted to 4V ChP epithelium and not LV ChP epithelium. Meis1 expression is also spatially restricted to the 4V ChP epithelium and not the LV ChP. Foxj1 is a marker gene for embryonic ChP epithelium. Epithelial WNT5A, production of which is under direct regulatory control of the transcription co-factor MEIS1, stimulates in an autocrine manner the transmembrane receptors ROR1 and ROR2. Their activation leads to the activation of DVL2 and DVL3. Ultimately, WNT5A signaling contributes to the suppression of WNT/canonical signaling, which is re-activated upon loss of WNT5A. Key components of the WNT/PCP signaling pathway, namely VANGL2 and its interacting partner SCRIBBLE also participate in the proper establishment of the ChP epithelium.

Text mining of the figure suggests these Homo sapiens genes: FOXJ1, WNT5A, MEIS1, ROR2, ROR1
